Pathway figure: SIRT1-dependent deacetylation of substrate proteins
Paper: Stress Inducibility of SIRT1 and Its Role in Cytoprotection and Cancer. Rachel Raynes, et al. Genes Cancer. 2013 Mar;4(3-4):172-182. PMC3764474, Figure 1
Possible Homo sapiens genes, matched automatically to the figure's text: NMNAT1, NMNAT3, NMNAT2, NAMPT, SIRT1

Caption: Model of SIRT1-dependent deacetylation of substrate proteins. SIRT1 binds to NAD+ and an acetylated substrate protein to catalyze the transfer of the acetyl group to the NAD backbone, thus resulting in the deacetylated substrate protein, nicotinamide, and O-acetyl-ADP-ribose in a 1:1:1 ratio. Upon triggering of the NAD+ salvage pathway, NAMPT catalyzes the conversion of nicotinamide to NMN. NMN is then converted back to NAD+ by nicotinamide mononucleotide adenylyltransferase 1 to 3. CR has been shown to trigger the NAD+ salvage pathway by activating NAMPT, and AMPK promotes an intracellular increase in NAD+ levels.
